Reaction: UDP (MNXM1102128) + Glucosyl-Ceramides (MNXM525952) = Ceramides (MNXM1106783) + UDP-alpha-D-glucose (MNXM1364019)
Not balanced or not checked.
Compounds:
- UDP (MNXM1102128; chebi:58223), C9H11N2O12P2, charge -3, SMILES O=C1C=CN([C@@H]2O[C@H](COP(=O)([O-])OP(=O)([O-])[O-])[C@@H](O)[C@H]2O)C(=O)N1
- Glucosyl-Ceramides (MNXM525952; seedM:cpd27168), C25H48NO8*, charge 0, SMILES [*]C(=O)N[C@H](CO[C@H]1O[C@@H](CO)[C@H](O)[C@@H](O)[C@H]1O)[C@H](O)CCCCCCCCCCCCCCC
- Ceramides (MNXM1106783; seedM:cpd26685), C4H7NO3*2, charge 0, SMILES [*]C(=O)N[C@@H](CO)[C@@H]([*])O
- UDP-alpha-D-glucose (MNXM1364019; chebi:58885), C15H22N2O17P2, charge -2, SMILES O=C1C=CN([C@@H]2O[C@H](COP(=O)([O-])OP(=O)([O-])O[C@H]3O[C@H](CO)[C@@H](O)[C@H](O)[C@H]3O)[C@@H](O)[C@H]2O)C(=O)N1

The same reaction in each source database:
- ModelSEED: H+ + Ceramides + UDP-GLUCOSE = UDP + Glucosyl-Ceramides

Names: glucosylceramide synthase; CERAMIDE-GLUCOSYLTRANSFERASE-RXN.c; UDP-glucose:N-acylsphingosine D-glucosyltransferase; UDP-glucose:ceramide glucosyltransferase; ceramide glucosyltransferase; ceramide:UDP-Glc glucosyltransferase; ceramide:UDP-glucose glucosyltransferase; uridine diphosphoglucose-ceramide glucosyltransferase
EC numbers: 2.4.1.80 (ceramide glucosyltransferase)
Source identifiers: ModelSEED rxn19284
MetaNetX MNXR175355
